One subsystem of Kim2021 - Development of a Genome-Scale Metabolic Model and Phenome Analysis of the Probiotic Escherichia coli Strain Nissle 1917 (BioModels BIOMD0000001062), a genome-scale metabolic model of Escherichia coli: 1 reaction and 1 gene.
The model assigns no subsystems; reactions are grouped by the KEGG pathway of their KEGG reaction, so a group may be only a fragment of its pathway.

- Acetaldehyde + NAD+ + CoA <=> NADH + Acetyl-CoA + H+ in the cytosol. Acetaldehyde dehydrogenase (acetylating) (EC 1.2.1.10), encoded by adhE [ECOLIN_RS07500].

Subsystem: Dioxin degradation